Digalactosylceramide (Homo sapiens): relations recorded in Recon X
These relations were computed from reaction records, so a cited paper may support only one of the underlying steps.

Digalactosylceramide is produced from N-acyl-beta-D-galactosylsphingosine [PMID 7930586]; UDP-D-galactose(2-) [PMID 7930586].
Digalactosylceramide is used to produce D-galactopyranose [PMID 2836863, 11775551, 11828341, 15003450]; N-acyl-beta-D-galactosylsphingosine [PMID 2836863, 11775551, 11828341, 15003450]; adenosine 3',5'-bismonophosphate(4-) [PMID 9030544].
Digalactosylceramide reacts with 3'-phosphonato-5'-adenylyl sulfate(4-) [PMID 9030544].